Organism: Escherichia coli O6:K15:H31 (strain 536 / UPEC)

Sub-pathway: 1-deoxy-D-xylulose 5-phosphate from D-glyceraldehyde 3-phosphate and pyruvate
Step 1 of 1: 1-deoxy-D-xylulose-5-phosphate synthase, gene dxs (ECP_0479), UniProt Q0TKM1, EC 2.2.1.7
  D-glyceraldehyde 3-phosphate + pyruvate + H(+) = 1-deoxy-D-xylulose 5-phosphate + CO2 [RHEA:12605]
  Cofactors: Mg(2+), thiamine diphosphate
  Function: Catalyzes the acyloin condensation reaction between C atoms 2 and 3 of pyruvate and glyceraldehyde 3-phosphate to yield 1-deoxy-D-xylulose-5-phosphate (DXP).
  Evidence for the pathway: by sequence model

Pathway: 1-deoxy-D-xylulose 5-phosphate biosynthesis (metabolic intermediate biosynthesis) in Escherichia coli O6:K15:H31 (strain 536 / UPEC).
